A compound

## Properties
- Formula: C10H6Cl2N2O2
- Exact mass: 255.9806
- Mol weight: 257.07

## Reactions
- Aminopyrrolnitrin + 2 NADPH + 2 Oxygen + 2 H+ <=> this compound + 2 NADP+ + 2 H2O (R11107, EC 1.14.13.-)

## Pathways
- Staurosporine biosynthesis (map00404)
- Metabolic pathways (map01100)
- Biosynthesis of secondary metabolites (map01110)

## Modules
- Pyrrolnitrin biosynthesis, tryptophan => this compound (M00790)

## Classification
- Secondary metabolites in pathway maps [br08011.html] > Biosynthetic pathways and modules of secondary metabolites

The compound described above: Pyrrolnitrin
KEGG compound C12491

## Comment
- Same as: D01094

## Cross-references
- CAS: 1018-71-9
- PubChem: 582881
- KNApSAcK: C00018726
- NIKKAJI: J7.221D
